Possible Homo sapiens genes, matched automatically to the figure's text: MECP2, CREB1, CREB3, CREB5, CREB3L1, CREB3L2, CREB3L3, CREB3L4, CREM, ATF1, ATF2, FOXO3, H1-0, H1-1, H1-2, H1-3, H1-4, H1-5, H1-6, H1-7, H1-8, H1-10, H2AB1, H2AJ, H2AZ2, H2AX, MACROH2A1, MACROH2A2, H2AZ1, H2AC1, H2AC6, H2AC7, H2AC12, H2AC14, H2AC21, H2AC20, H2AC25, H2BC1, H2BC3, H2BC5, H2BC9, H2BC11, H2BC12, H2BC13, H2BC14, H2BC15, H2BC17, H2BC18, H2BC19P, H2BC20P, H2BC21, H2BC26, H2BC12L, H2BW2, H2BW1, H3-4, H3-5, H4C7

Caption: Graphic illustration for methyl-CpG binding protein 2-mediated pathway of neuronal gene transcription. The activity of methyl-CpG binding protein 2 (MeCP2) is mediated by phosphorylation, which can response to cell cycle or cellular activity. MeCP2 exerts pluripotent functions at genetic and epigenetic layers, including directly or indirectly affecting gene transcription, or modifying chromatin structures. Such modulatory network eventually affects both structure and function of neurons[-,,].
Paper: Dysregulated cortical synaptic plasticity under methyl-CpG binding protein 2 deficiency and its implication in motor impairments. Wei-Jia Zhang, et al. World J Psychiatry. 2022 May 19;12(5):673-682. PMC9150038, F1
Pathway figure: Dysregulated cortical synaptic plasticity under methyl-CpG binding protein 2 deficiency and its implication in motor impairments
